3-oxo-(9Z)-hexadecenoyl-[ACP] (cpd42619) in ModelSEED biochemistry

Formed in:
- H+ + Malonyl-acyl-carrierprotein- + (7Z)-tetradecenoyl-[ACP] <=> CO2 + ACP + 3-oxo-(9Z)-hexadecenoyl-[ACP] (rxn53789)
Consumed in:
- NADPH + H+ + 3-oxo-(9Z)-hexadecenoyl-[ACP] <=> NADP + (3R)-hydroxy-(9Z)-hexadecenoyl-[ACP] (rxn53790)